akt2 (ZFIN:ZDB-GENE-031007-5)
GO-CAM causal activity model. Organism: Danio rerio.

Annotated activities:
- akt2 acts causally upstream of or within bone development [mutant phenotype: PMID 28132765]
- akt2 acts causally upstream of or within positive regulation of D-glucose import across plasma membrane [mutant phenotype: PMID 20356836]
- akt2 acts causally upstream of or within glucose homeostasis [mutant phenotype: PMID 28132765]
- akt2 acts causally upstream of or within negative regulation of apoptotic process [mutant phenotype: PMID 20356836]